Bordbar2011_TissueSpecific-Myocyte_MetablicNetwork (BioModels MODEL1111070002): Pyruvate Metabolism
Organism: Homo sapiens
4 reactions and 16 genes.

1. D-lactate dehydrogenase (LDH_Dm)
   D-Lactate + NAD+ <=> H+ + NADH + Pyruvate  (mitochondrion)
   Genes: NM_153486.2 or NM_194436.1

2. pyruvate dehydrogenase, mitochondrial (PDHm), EC 1.2.1, 1.2.1.51, 1.2.4.1
   CoA + NAD+ + Pyruvate => Acetyl-CoA + CO2 + NADH  (mitochondrion)
   Genes: (NM_001931.2 and (NM_000108.3 and NM_003477.1) and (NM_000284.1 and NM_000925.1)) or (NM_001931.2 and (NM_000108.3 and NM_003477.1) and (NM_000925.1 and NM_005390.3))

3. L-lactate dehydrogenase (LDH_L), EC 1.1.1.27
   L-Lactate + NAD+ <=> H+ + NADH + Pyruvate  (cytoplasm)
   Genes: NM_002300.3 or (NM_002300.3 and NM_005566.1) or NM_005566.1 or NM_144972.3 or NM_002301.2 or NM_033195.1 or NM_018314.2 or NM_017448.1

4. lactoylglutathione lyase (LGTHL), EC 4.4.1.5
   Reduced glutathione + Methylglyoxal => (R)-S-Lactoylglutathione  (cytoplasm)
   Genes: NM_006708.1